Ortholog: mitogen-activated protein kinase kinase kinase 3
KEGG ortholog K04421
Symbol: MAP3K3, MEKK3
EC: 2.7.11.25

Pathways
MAPK signaling pathway (map04010)
Neurotrophin signaling pathway (map04722)
GnRH signaling pathway (map04912)
Human T-cell leukemia virus 1 infection (map05166)
PD-L1 expression and PD-1 checkpoint pathway in cancer (map05235)

Diseases
Cerebral cavernous malformation (H00534)

Functional classification
KEGG Orthology (KO) > Brite Hierarchies > Protein families: metabolism > Protein kinases
Enzymes > 2. Transferases > 2.7  Transferring phosphorus-containing groups > 2.7.11  Protein-serine/threonine kinases > 2.7.11.25  mitogen-activated protein kinase kinase kinase
Protein kinases > Serine/threonine kinases: STE group > STE11 family

Genes in model organisms
Homo sapiens (human): MAP3K3
Mus musculus (house mouse): Map3k3
Arabidopsis thaliana (thale cress): MAP3KA
Rattus norvegicus (rat): Map3k3
Danio rerio (zebrafish): map3k22, map3k3
Oryza sativa japonica (Japanese rice): 4329659, 4335914, 4350033

Cross-references
GO: 0004709

References
Craig EA et al. MAP3Ks as central regulators of cell fate during development. Dev Dyn 237:3102-14 (2008) doi:10.1002/dvdy.21750
Ellinger-Ziegelbauer H et al. Direct activation of the stress-activated protein kinase (SAPK) and extracellular signal-regulated protein kinase (ERK) pathways by an inducible mitogen-activated  protein Kinase/ERK kinase kinase 3 (MEKK) derivative. J Biol Chem 272:2668-74 (1997) PMID:9006902
